5-[(4-Hydroxyphenyl)methyl]-3-imino-4,4-dimethylpyrrolidin-2-one
KEGG compound C22332

Properties
  Formula: C13H16N2O2
  Exact mass: 232.1212
  Mol weight: 232.28

Reactions
  3-Amino-5-[(4-hydroxyphenyl)methyl]-4,4-dimethylpyrrolidin-2-one + Oxygen <=> 5-[(4-Hydroxyphenyl)methyl]-3-imino-4,4-dimethylpyrrolidin-2-one + Hydrogen peroxide (R12685, EC 1.4.3.26)
  5-[(4-Hydroxyphenyl)methyl]-3-imino-4,4-dimethylpyrrolidin-2-one + H2O <=> 5-[(4-Hydroxyphenyl)methyl]-4,4-dimethylpyrrolidine-2,3-dione + Ammonia (R12686, EC 1.4.3.26)

Cross-references
  PubChem: 497619692
